RCK1 (SGD:S000003126)
GO-CAM causal activity model. Organism: Saccharomyces cerevisiae S288C.

Annotated activities:
- RCK1 acts causally upstream of or within cellular response to oxidative stress [genetic interaction, mutant phenotype: PMID 15341652, PMID 39326682]
- RCK1 acts in regulation of meiotic nuclear division [mutant phenotype: PMID 10778743]
- RCK1 has protein kinase activity [high throughput direct assay: PMID 16319894]
Other statements:
- RCK1 has no recorded location [no data found: GO_REF:0000015]